# CLMP interactions
KEGG network element N01960, Homo sapiens
Type: Reference

[Definition]
CLMP == CLMP -> TJP1

[Steps]
(1) CLMP forms a complex with CLMP.
(2) CLMP activates TJP1.

[Genes]
* CLMP; CXADR like cell adhesion molecule (GeneID 79827)
* TJP1; tight junction protein 1 (GeneID 7082)

[Network maps]
* IgSF CAM signaling (nt06546)

[Pathways]
* IGSF CAM signaling (hsa04517)

[References]
* Matthaus C et al. Cell-cell communication mediated by the CAR subgroup of immunoglobulin cell adhesion molecules in health and disease. Mol Cell Neurosci 81:32-40 (2017) PMID:27871939
